1-(2-(3-(4-methoxyphenyl)propoxy)-4-methoxyphenylethyl)-1H-imidazole
organism not stated, Comparative Toxicogenomics Database, MeSH C063159

1-(2-(3-(4-methoxyphenyl)propoxy)-4-methoxyphenylethyl)-1H-imidazole results in decreased activity of protein:
- F2RL1 (PMID 30503853)
